SPPL3 (signal peptide peptidase 3)
Signalling relations curated in SPIKE. Organism: Homo sapiens.

- Interacts with: LOC440264 (Y2H) [PMID 12674497]; CNBP (IP) [PMID 17353931]; GSTK1 (IP) [PMID 17353931]; PSMC5 (Y2H) [PMID 12674497]; NUP43 (Y2H) [PMID 12674497]; UBXN2B (Y2H) [PMID 12674497]; PUF60 (IP) [PMID 17353931]